Organism: Homo sapiens

Regulation collected from pathway and interaction resources:
- Binding partners, no direction known: [this gene product] [HINT, HPRD; PMID 10748055]; LRIF1 [HPRD, SPIKE; PMID 16169070]; OLFML3 [HPRD, SPIKE; PMID 16169070]; UNC119 [HPRD, SPIKE; PMID 16169070]

Intercellular roles and location: intracellular

Target: CKMT2
Identifier: P17540
Protein name: Creatine kinase S-type, mitochondrial